Complex: High-throughput cluster 335
Organism: Saccharomyces cerevisiae S288C
Source: YHTP2008, clusters from affinity purification and mass spectrometry

Subunits:
1. SDH1
2. SDH2

Related known complex: Succinate dehydrogenase complex (complex II)I 